ITGAV+ITGB3
Organism: Homo sapiens

Ligands in cell-cell communication lists:
1. SPP1 (Osteopontin): listed by Baccin 2019 (via LIANA), CellChatDB (via LIANA), CellChatDB v2, CellPhoneDB (via LIANA), CellPhoneDB v5, Cellinker (via LIANA), ICELLNET (via LIANA), ICELLNET v2, LIANA consensus; SPP1 signalling; secreted signaling; Adhesion by Osteopontin; ligand-receptor; Cell adhesion; PMID 21907263, 24442579, 7532190
2. FN1 (Fibronectin): listed by Baccin 2019 (via LIANA), CellChatDB (via LIANA), CellChatDB v2, CellPhoneDB (via LIANA), CellPhoneDB v5, ICELLNET v2, LIANA consensus, OmniPath ligrecextra; FN1 signalling; ecm-receptor; KEGG: hsa04512; Adhesion by Fibronectin; adhesion-adhesion; ECM interaction: FN1; PMID 33731188, 16988024
3. VTN (Vitronectin): listed by Baccin 2019 (via LIANA), CellChatDB (via LIANA), CellChatDB v2, CellPhoneDB (via LIANA), CellPhoneDB v5, ICELLNET v2, LIANA consensus, OmniPath ligrecextra; VTN signalling; ecm-receptor; KEGG: hsa04512; Adhesion by Vitronectin; ligand-receptor; Cell adhesion; PMID 11331280, 10037797, 16988024
4. L1CAM (Neural cell adhesion molecule L1): listed by CellChatDB (via LIANA), CellChatDB v2, CellPhoneDB (via LIANA), CellPhoneDB v5, Cellinker (via LIANA), ICELLNET v2, LIANA consensus; L1CAM signalling; cell-cell contact; Adhesion by L1CAM; ligand-receptor; Cell adhesion; PMID 9396761
5. THBS1 (Thrombospondin-1): listed by CellChatDB (via LIANA), CellChatDB v2, CellPhoneDB (via LIANA), CellPhoneDB v5, Cellinker (via LIANA), LIANA consensus, OmniPath ligrecextra; THBS signalling; ecm-receptor; KEGG: hsa04512; Adhesion by Thrombospondin; ligand-receptor; PMID 2478219
6. THY1 (Thy-1 membrane glycoprotein): listed by CellChatDB (via LIANA), CellChatDB v2, CellPhoneDB (via LIANA), CellPhoneDB v5, Cellinker (via LIANA), ICELLNET v2, LIANA consensus; THY1 signalling; cell-cell contact; Adhesion by antigen THY1; adhesion-adhesion; Cell adhesion; PMID 29212879, 18346467
7. TNC (Tenascin): listed by Baccin 2019 (via LIANA), CellChatDB (via LIANA), CellChatDB v2, CellPhoneDB (via LIANA), CellPhoneDB v5, LIANA consensus, OmniPath ligrecextra; TENASCIN signalling; ecm-receptor; KEGG: hsa04512; Adhesion by tenascin; ligand-receptor; stimulation; PMID 16988024, 9314546, 38058842
8. VWF (von Willebrand factor): listed by Baccin 2019 (via LIANA), CellChatDB (via LIANA), CellChatDB v2, CellPhoneDB (via LIANA), CellPhoneDB v5, LIANA consensus, OmniPath ligrecextra; VWF signalling; ecm-receptor; KEGG: hsa04512; Signaling by von Willebrand factor; ligand-receptor
9. FCER2 (Low affinity immunoglobulin epsilon Fc receptor): listed by CellChatDB (via LIANA), CellChatDB v2, CellPhoneDB (via LIANA), CellPhoneDB v5, ICELLNET v2, LIANA consensus; CD23 signalling; cell-cell contact; Signaling by FC receptor; receptor-receptor; Cell adhesion; PMID 10037797, 22560905
10. ANGPTL3 (Angiopoietin-related protein 3): listed by CellChatDB (via LIANA), CellChatDB v2, Cellinker (via LIANA), ICELLNET v2, LIANA consensus; ANGPTL signalling; secreted signaling; Cell adhesion; PMID 11877390
11. IBSP (Integrin-binding sialoprotein): listed by Baccin 2019 (via LIANA), CellChatDB (via LIANA), CellChatDB v2, LIANA consensus, OmniPath ligrecextra; BSP signalling; ecm-receptor; KEGG: hsa04512; PMID 16988024
12. IGF1 (Insulin-like growth factor 1): listed by CellChatDB (via LIANA), CellChatDB v2, CellPhoneDB v5, Cellinker (via LIANA), LIANA consensus; IGF signalling; secreted signaling; Signaling by Insulin-like growth factor; ligand-receptor; PMID 28190785, 28873464
13. ANGPTL4 (Angiopoietin-related protein 4): listed by CellChatDB (via LIANA), CellChatDB v2, Cellinker (via LIANA), LIANA consensus; ANGPTL signalling; secreted signaling; PMID 30049845
14. COMP (Cartilage oligomeric matrix protein): listed by CellChatDB (via LIANA), CellChatDB v2, LIANA consensus, OmniPath ligrecextra; THBS signalling; ecm-receptor; KEGG: hsa04512
15. DMP1 (Dentin matrix acidic phosphoprotein 1): listed by CellChatDB (via LIANA), CellChatDB v2, LIANA consensus, OmniPath ligrecextra; DMP1 signalling; ecm-receptor; KEGG: hsa04512
16. IGF2 (Insulin-like growth factor 2): listed by CellChatDB (via LIANA), CellChatDB v2, Cellinker (via LIANA), LIANA consensus; IGF signalling; secreted signaling; PMID 28190785, 28873464
17. MMP2 (72 kDa type IV collagenase): listed by Baccin 2019 (via LIANA), CellPhoneDB (via LIANA), CellPhoneDB v5, ICELLNET v2; ligand-receptor; Cell adhesion; PMID 20027628
18. NRG1 (Pro-neuregulin-1, membrane-bound isoform): listed by CellChatDB (via LIANA), CellChatDB v2, Cellinker (via LIANA), LIANA consensus; NRG signalling; secreted signaling; PMID 20682778
19. POSTN (Periostin): listed by CellChatDB (via LIANA), CellChatDB v2, Cellinker (via LIANA), LIANA consensus; PERIOSTIN signalling; secreted signaling; PMID 26721738
20. PTN (Pleiotrophin): listed by CellChatDB (via LIANA), CellChatDB v2, Cellinker (via LIANA), LIANA consensus; PTN signalling; secreted signaling; PMID 28356350, 25620911
21. THBS2 (Thrombospondin-2): listed by CellChatDB (via LIANA), CellChatDB v2, LIANA consensus, OmniPath ligrecextra; THBS signalling; ecm-receptor; KEGG: hsa04512
22. THBS3 (Thrombospondin-3): listed by CellChatDB (via LIANA), CellChatDB v2, LIANA consensus, OmniPath ligrecextra; THBS signalling; ecm-receptor; KEGG: hsa04512
23. THBS4 (Thrombospondin-4): listed by CellChatDB (via LIANA), CellChatDB v2, LIANA consensus, OmniPath ligrecextra; THBS signalling; ecm-receptor; KEGG: hsa04512
24. TNN (Tenascin-N): listed by CellChatDB (via LIANA), CellChatDB v2, LIANA consensus, OmniPath ligrecextra; TENASCIN signalling; ecm-receptor; KEGG: hsa04512
25. TNR (Tenascin-R): listed by CellChatDB (via LIANA), CellChatDB v2, LIANA consensus, OmniPath ligrecextra; TENASCIN signalling; ecm-receptor; KEGG: hsa04512
26. TNXB (Tenascin-X): listed by CellChatDB (via LIANA), CellChatDB v2, LIANA consensus, OmniPath ligrecextra; TENASCIN signalling; ecm-receptor; KEGG: hsa04512
27. EDIL3 (EGF-like repeat and discoidin I-like domain-containing protein 3): listed by Baccin 2019 (via LIANA), ICELLNET v2; Cell adhesion; PMID 28846069
28. FBN1 (Fibrillin-1): listed by Baccin 2019 (via LIANA), ICELLNET v2; Cell adhesion; PMID 20686071
29. FGF1 (Fibroblast growth factor 1): listed by CellPhoneDB v5, ICELLNET v2; Signaling by Fibroblast growth factor; ligand-receptor; Cell adhesion; PMID 18441324
30. FGF2 (Fibroblast growth factor 2): listed by CellPhoneDB v5, ICELLNET v2; Signaling by Fibroblast growth factor; ligand-receptor; Cell adhesion; PMID 28302677
31. PLAUR (Urokinase plasminogen activator surface receptor): listed by CellPhoneDB v5, ICELLNET v2; Signaling by Plasminogen Activator; receptor-receptor; Cell adhesion; PMID 11053440, 15863511, 14985115, 12615913
32. CCN1 (CCN family member 1): listed by Baccin 2019 (via LIANA)
33. CCN2 (CCN family member 2): listed by Baccin 2019 (via LIANA)
34. CX3CL1 (Fractalkine): listed by Baccin 2019 (via LIANA)
35. F2 (Prothrombin): listed by CellPhoneDB v5; Adhesion by Prothrombin; ligand-receptor
36. FGG (Fibrinogen gamma chain): listed by Baccin 2019 (via LIANA)
37. ICAM4 (Intercellular adhesion molecule 4): listed by Baccin 2019 (via LIANA)
38. LAMC1 (Laminin subunit gamma-1): listed by CellPhoneDB v5; Adhesion by Laminin; ligand-receptor
39. MFGE8 (Lactadherin): listed by Baccin 2019 (via LIANA)
40. NID1 (Nidogen-1): listed by ICELLNET v2; Cell adhesion; PMID 9686320
41. OMD (Osteomodulin): listed by CellPhoneDB v5; ligand-receptor
42. PECAM1 (Platelet endothelial cell adhesion molecule): listed by Baccin 2019 (via LIANA)
43. TGFB1 (Transforming growth factor beta-1 proprotein): listed by Baccin 2019 (via LIANA)